MNXR185079: flavin-containing monooxygenase

Reaction: 1-phenylpropan-2-amine + H(+) + O2 + NADPH = NADP(+) + N-(1-phenylpropan-2-yl)hydroxylamine + H2O
Mass and charge balanced.
EC numbers: 1.14.13.8 (flavin-containing monooxygenase)

The same reaction in each source database:
- MetaCyc RXN-19391: amphetamine + dioxygen + NADPH => N-(1-phenylpropan-2-yl)hydroxylamine + H2O + NADP+
- ModelSEED rxn43313: NADPH + O2 + Amphetamine = H2O + NADP + N-(1-phenylpropan-2-yl)hydroxylamine
